EC 3.2.1.B47: exo-fucoidanase (BRENDA)

Furukawa, S.; Fujikawa, T.; Koga, D.; Ide, A. Purification and some properties of exo-type fucoidanases from Vibrio sp. N-5 (1992), Biosci. Biotechnol. Biochem., 56, 1829-1834 .
Organisms: Vibrio sp., Vibrio sp. N-5
Substrates and products: fucoidan + H2O -> ? (the enzyme hydrolyzes gagome- and mozuku-fucoidans to the same extent, but not futomozuku-fucoidan) [Vibrio sp., Vibrio sp. N-5]; no hydrolysis of 4-nitrophenyl-alpha-L-fucopyranoside [Vibrio sp., Vibrio sp. N-5]
Activators (+): Co2+ (2 mM, slight activation) [Vibrio sp.]; Mn2+ (2 mM, slight activation) [Vibrio sp.]; Sn2+ (2 mM, slight activation) [Vibrio sp.]
Inhibitors (-): AgNO3 (2 mM, 2-10% inhibition) [Vibrio sp.]; FeCl3 (2 mM, 70-80% loss of activity) [Vibrio sp.]; HgCl2 (2 mM, about 95% loss of activity) [Vibrio sp.]
Subunits: monomer (1 * 68000, fucoidanase E-2, SDS-PAGE) [Vibrio sp.]; monomer (1 * 68000, fucoidanase E-3, SDS-PAGE) [Vibrio sp.]; tetramer (4 * 39500, fucoidanase E-1, SDS-PAGE) [Vibrio sp.]
Molecular weight: 39500 Da (fucoidanase E-1, SDS-PAGE) [Vibrio sp.]; 67500 Da (fucoidanase E-3, gel filtration) [Vibrio sp.]; 68000 Da (fucoidanase E-2, SDS-PAGE) [Vibrio sp.]; 68000 Da (fucoidanase E-3, SDS-PAGE) [Vibrio sp.]; 68500 Da (fucoidanase E-2, gel filtration) [Vibrio sp.]; 158000 Da (fucoidanase E-1, gel filtration) [Vibrio sp.]
Temperature optimum: 6 °C (fucoidanase E-1) [Vibrio sp.]; 6 °C (fucoidanase E-2) [Vibrio sp.]; 7.5 °C (fucoidanase E-3) [Vibrio sp.]
pI: 5.75 (fucoidanase E-2, chromatofocusing) [Vibrio sp.]; 5.8 (fucoidanase E-1, chromatofocusing) [Vibrio sp.]; 7.65 (fucoidanase E-3, chromatofocusing) [Vibrio sp.]
pH stability: 4-9 (stable) [Vibrio sp.]
Thermal stability: 50 °C (stable up to) [Vibrio sp.]
Storage: 0°C, pH 7.5, 50 mM Tris-HCl buffer, stable for at least 6 months [Vibrio sp.]
Names used: exo-type fucoidanase [Vibrio sp.]